# Rhbdl2
Organism: Mus musculus
Protein name: Rhomboid-related protein 2

Receptors in cell-cell communication lists:
Efnb2 (Ephrin-B2): listed by Baccin 2020; most lists have ligand and receptor the other way round; membrane ligand; curators' verdict: incorrect
Efnb3 (Ephrin-B3): listed by Baccin 2020; most lists have ligand and receptor the other way round; membrane ligand; curators' verdict: incorrect